Data on one enzyme class from the literature (BRENDA)
Reaction: CTP + 1,2-diacyl-sn-glycerol = CDP + 1,2-diacyl-sn-glycerol 3-phosphate
Natural substrates and products in Saccharomyces cerevisiae: CTP + 1,2-diacyl-sn-glycerol -> CDP + 1,2-diacyl-sn-glycerol 3-phosphate (in vivo functions of Dgk1p are specifically due to its diacylglycerol kinase activity) [Han 2008a]; CTP + 1,2-diacyl-sn-glycerol -> CDP + 1,2-diacyl-sn-glycerol 3-phosphate (product: Dgk1p-derived phosphatidate accumulates on the nuclear membrane) [Han 2008b]; Dgk1p does not function as a CDP-DAG synthase in vivo [Han 2008b]; CTP + 1,2-diacyl-sn-glycerol -> CDP + 1,2-diacyl-sn-glycerol 3-phosphate [Qiu 2013, Qiu 2016]
Substrates and products in Saccharomyces cerevisiae: CTP + 1,2-dioleoyl-sn-glycerol -> CDP + 1,2-dioleoyl-sn-glycerol 3-phosphate (the CTP transferase domain is sufficient for diacylglycerol kinase activity) [Han 2008a]; dCTP + 1,2-diacyl-sn-glycerol -> dCDP + 1,2-diacyl-sn-glycerol 3-phosphate (both a substrate and competitive inhibitor) [Han 2008a]; CTP + 1,2-diacyl-sn-glycerol -> CDP + 1,2-diacyl-sn-glycerol 3-phosphate [Han 2008b]; the enzyme is a bona fide substrate of casein kinase II and its phosphorylation stimulates enzyme activity [Qiu 2016]
Cofactors in Saccharomyces cerevisiae: CTP (dependent on) [Han 2008a, Han 2008b]; CTP [Qiu 2013]
Metals and ions in Saccharomyces cerevisiae: Ca2+ (the enzyme requires Ca2+ or Mg2+ ions for activity. Maximum DAG kinase activity obtained with 1 mM Ca2+ ions is slightly greater than the maximum activity obtained with 10 mM Mg2+ ions) [Han 2008a]; Mg2+ (the enzyme requires Ca2+ or Mg2+ ions for activity. Maximum DAG kinase activity obtained with 1 mM Ca2+ ions is slightly greater than the maximum activity obtained with 10 mM Mg2+ ions) [Han 2008a]; Ca2+ (required) [Han 2008b, Qiu 2013]; Mg2+ (required) [Qiu 2013]
Activators (+) in Saccharomyces cerevisiae: dolichol [Han 2008a]; diacylglycerol kinase activity is stimulated by major membrane phospholipids, overview [Han 2008a]; phosphatidate [Han 2008a]; phosphatidylcholine [Han 2008a]; phosphatidylethanolamine [Han 2008a]; phosphatidylglycerol [Han 2008a]; phosphatidylinositol [Han 2008a]; phosphatidylserine [Han 2008a]
Inhibitors (-) in Saccharomyces cerevisiae: cardiolipin [Han 2008a]; CDP-diacylglycerol [Han 2008a]; ceramide [Han 2008a]; dCTP (both a substrate and competitive inhibitor) [Han 2008a]; diacylglycerol diphosphate [Han 2008a]; lyso-phosphatidate [Han 2008a]; Mn2+ (abolishes detectable DAG kinase activity) [Han 2008a]; the enzyme is inhibited by sphingoid bases [Han 2008a]; N-ethylmaleimide [Han 2008a]; phytosphingosine [Han 2008a]; R59022 (25% inhibition at 0.05 M) [Han 2008a]; R59949 (15% inhibition at 0.05 M) [Han 2008a]; sphinganine [Han 2008a]; sphingosine [Han 2008a]; triacylglycerol [Han 2008a]; Triton X-100 (inhibition kinetics, overview. No inhibition by monoacylglycerol) [Han 2008a]; Zn2+ (abolishes detectable DAG kinase activity) [Han 2008a]
Ki in Saccharomyces cerevisiae: surface dilution kinetic model, overview, positive cooperative kinetics with respect to the surface concentration of 1,2-dioleoyl-sn-glycerol [Han 2008a]
IC50 in Saccharomyces cerevisiae: 0.1 mM for N-ethylmaleimide (pH 7.5, 30°C) [Han 2008a]
KM in Saccharomyces cerevisiae: the enzyme exhibits positive cooperative kinetics with respect to diacylglycerol and saturation kinetics with respect to CTP, kinetic analysis and modeling, overview [Han 2008a]
Specific activity in Saccharomyces cerevisiae: 0.018 µmol/min/mg (wild-type cells, pH 7.5, 30°C) [Han 2008a]; 130 µmol/min/mg (DAG kinase in the membrane fraction of galactose-grown cells, pH 7.5, 30°C) [Han 2008a]
Function in Saccharomyces cerevisiae: Dgk1p contains a CTP transferase domain that is present in the SEC59-encoded dolichol kinase and CDS1-encoded CDP-diacylglycerol synthase enzymes [Han 2008a]; physiological function (in vivo functions of Dgk1p are specifically due to its diacylglycerol kinase activity. DGK1 counteracts the PAH1-encoded PA phosphatase) [Han 2008a]; malfunction (mutations decrease phosphatidate levels decrease nuclear membrane growth in pah1DELTA cells, the inactivation of Pah1p leads to nuclear growth. A dgk1DLETA strain expressing a mutant DGK1 allele in which residue 177 is changed to alanine does not display any CTP-dependent DAG kinase activity) [Han 2008b]; metabolism (phosphatidate metabolism is a critical factor determining nuclear structure by regulating nuclear membrane biogenesis, DGK1 rescues the lethality of dephosphorylated PAH1) [Han 2008b]; role of phospholipid metabolism in nuclear/ER membrane structure [Han 2008b]; physiological function (Dgk1p is a unique diacylglycerol kinase that uses CTP, instead of ATP, to generate phosphatidate. The unconventional diacylglycerol kinase regulates phospholipid synthesis and nuclear membrane growth, detailed overview. DGK1 counteracts the activity of PAH1 at the nuclear envelope by controlling phosphatidate levels. Phosphatidate metabolism is a critical factor determining nuclear structure by regulating nuclear membrane biogenesis. DGK1 rescues the lethality of dephosphorylated PAH1) [Han 2008b]; malfunction (a Reb1p-binding site mutation abolishes the DGK1-mediated nuclear/endoplasmic reticulum membrane expansion) [Qiu 2013]; physiological function (the enzyme catalyzes the CTP-dependent phosphorylation of diacylglycerol to form phosphatidate, and in conjunction with PAH1-encoded phosphatidate phosphatase, it controls the levels of phosphatidate and diacylglycerol for phospholipid synthesis, membrane growth, and lipid droplet formation. A functional level of diacylglycerol kinase is regulated by the Reb1p transcription factor. Reb1p specifically binds the consensus recognition sequence (CGGGTAA, -166 to -160) in the DGK1 promoter. Diacylglycerol kinase is regulated at the level of transcription. The expression of diacylglycerol kinase is induced by the Reb1p transcription factor, and the resulting activity increase is essential for the enzyme function in phospholipid synthesis. The DGK1-encoded DAG kinase activity causes the accumulation of phosphatidic acid at the nuclear/endoplasmicreticulum membrane when the phospholipid is not hydrolyzed by PAH1-encoded phosphatidic acid phosphatase) [Qiu 2013]
Function in Saccharomyces cerevisiae: metabolism (the enzyme in conjunction with Pah1 phosphatidic acid phosphatase controls the levels of phosphatidic acid and diacylglycerol for the synthesis of triacylglycerol and membrane phospholipids, the growth of the nuclear/endoplasmic reticulum membrane, and the formation of lipid droplets) [Qiu 2016]
Expression in Saccharomyces cerevisiae: up-regulated (expression of diacylglycerol kinase is induced by the Reb1p transcription factor, Reb1p directly interacts with the Reb1p-binding sequence in the DGK1 promoter) [Qiu 2013]
Localisation in Saccharomyces cerevisiae: membrane [Han 2008a, Qiu 2016]; endoplasmic reticulum membrane (integral membrane protein) [Han 2008b]; nuclear membrane (integral membrane protein) [Han 2008b]; endoplasmic reticulum (associated with) [Qiu 2013]
Post-translational modification in Saccharomyces cerevisiae: phosphoprotein (the enzyme is phosphorylated by casein kinase II at serine residues Ser45 and Ser46. The casein kinase II-mediated phosphorylation of the enzyme regulates its function in the production of phosphatidic acid. The enzyme is inhibited by dephosphorylation with alkaline phosphatase) [Qiu 2016]
Variants in Saccharomyces cerevisiae: D177A (site-directed mutagenesis of a conserved residue within the CTP transferase domain causing a complete loss of diacylglycerol kinase activity) [Han 2008a]; G184A (site-directed mutagenesis of a conserved residue within the CTP transferase domain causing a loss of diacylglycerol kinase activity) [Han 2008a]; K77A (site-directed mutagenesis of a conserved residue within the CTP transferase domain causing an almost complete loss of diacylglycerol kinase activity) [Han 2008a]; construction of DGK1 truncation mutants. The DELTA66 and DELTA70 truncations remove most of the N-terminal hydrophilic region of Dgk1p, whereas the DELTA77 truncation removes the entire N-terminal hydrophilic region plus the first two residues contained within the CTP transferase domain, the later mutant is inactive, the other two show reduced activity compared to the wild-type enzyme [Han 2008a]; R76A (site-directed mutagenesis of a conserved residue within the CTP transferase domain causing a complete loss of diacylglycerol kinase activity) [Han 2008a]; overexpression of DGK1 causes the appearance of phosphatidate-enriched membranes around the nucleus and leads to its expansion, without proliferating the cortical endoplasmic reticulum membrane. Deletion of DGK1 returns the phosphatidate and phosphatidylethanolamine levels of the pah1DELTA cells to normal [Han 2008b]; S44A (the mutation does not affect phosphorylation of the enzyme) [Qiu 2016]; S44A/S45A/S46A (the mutations abolish the stationary phase-dependent stimulation of enzyme activity. The phosphorylation-deficient mutations decrease enzyme function in phosphatidic acid production and in eliciting pah1DELTA phenotypes, such as the expansion of the nuclear/endoplasmic reticulum membrane, reduced lipid droplet formation, and temperature sensitivity) [Qiu 2016]; S46A (the mutation abolishes the stationary phase-dependent stimulation of enzyme activity. The phosphorylation-deficient mutation decreases enzyme function in phosphatidic acid production and in eliciting pah1DELTA phenotypes, such as the expansion of the nuclear/endoplasmic reticulum membrane, reduced lipid droplet formation, and temperature sensitivity) [Qiu 2016]; S5A (the mutation does decreases phosphorylation of the enzyme by about 40% compared to the wild type enzyme) [Qiu 2016]
Subunits in Saccharomyces cerevisiae: Dgk1p contains a CTP transferase domain, the CTP transferase domain is sufficient for diacylglycerol kinase activity [Han 2008a]; x * about 30000, SDS-PAGE [Qiu 2016]
pH optimum in Saccharomyces cerevisiae: 7-7.5 [Han 2008a]; 7.5 (assay at) [Han 2008b, Qiu 2013]
pH range in Saccharomyces cerevisiae: 6.5-9 (activity range, profile overview) [Han 2008a]
Temperature optimum in Saccharomyces cerevisiae: 30 °C (assay at) [Han 2008a, Han 2008b, Qiu 2013]
Thermal stability in Saccharomyces cerevisiae: 40 °C (stable up to, labile above) [Han 2008a]; 70 °C (loss of about 70% of the activity) [Han 2008a]
Storage in Saccharomyces cerevisiae: -80°C, the enzyme preparation is completely stable for at least 3 months of storage at, and is stable to several cycles of freezing and thawing [Han 2008a]
Cloning in Saccharomyces cerevisiae: gene DGK1, the DGK1 promoter is substituted with the inducible GAL1/10 promoter in the low copy YCplac111 and high copy YEplac181 vectors, expression of wild-type and mutant enzymes, induction of wild-type DGK1 gene expression from high copy number plasmid YEplac181-GAL1/10-DGK1 results in a massive increase in DAG kinase activity. Temperature sensitivity of dgk1DELTA cells overexpressing DGK1 and its mutant alleles [Han 2008a]; gene DGK1 [Han 2008b]; expressed in Escherichia coli BL21(DE3) cells [Qiu 2016]
Natural substrates and products in Saccharomyces cerevisiae BY4742: CTP + 1,2-diacyl-sn-glycerol -> CDP + 1,2-diacyl-sn-glycerol 3-phosphate (in vivo functions of Dgk1p are specifically due to its diacylglycerol kinase activity) [Han 2008a]; CTP + 1,2-diacyl-sn-glycerol -> CDP + 1,2-diacyl-sn-glycerol 3-phosphate (product: Dgk1p-derived phosphatidate accumulates on the nuclear membrane) [Han 2008b]; Dgk1p does not function as a CDP-DAG synthase in vivo [Han 2008b]
Substrates and products in Saccharomyces cerevisiae BY4742: CTP + 1,2-dioleoyl-sn-glycerol -> CDP + 1,2-dioleoyl-sn-glycerol 3-phosphate (the CTP transferase domain is sufficient for diacylglycerol kinase activity) [Han 2008a]; dCTP + 1,2-diacyl-sn-glycerol -> dCDP + 1,2-diacyl-sn-glycerol 3-phosphate (both a substrate and competitive inhibitor) [Han 2008a]; CTP + 1,2-diacyl-sn-glycerol -> CDP + 1,2-diacyl-sn-glycerol 3-phosphate [Han 2008b]
Natural substrates and products in Saccharomyces cerevisiae BY4741: CTP + 1,2-diacyl-sn-glycerol -> CDP + 1,2-diacyl-sn-glycerol 3-phosphate [Qiu 2016]
Substrates and products in Saccharomyces cerevisiae BY4741: the enzyme is a bona fide substrate of casein kinase II and its phosphorylation stimulates enzyme activity [Qiu 2016]

Enzyme: EC 2.7.1.174: diacylglycerol kinase (CTP).
Class: Transferases > Transferring phosphorus-containing groups > Phosphotransferases with an alcohol group as acceptor
Synonyms: CTP-dependent DAG kinase, CTP-dependent diacylglycerol kinase, DAG kinase, DGK1, Dgk1p, diacylglycerol kinase (CTP dependent), More
MetaCyc pathways: diacylglycerol and triacylglycerol biosynthesis; monoacylglycerol metabolism (yeast)
Protein in Saccharomyces cerevisiae: DGK1 (Q12382) (gene DGK1 or YOR311C) [Han 2008a]; DGK1 (Q12382) (gene DGK1) [Han 2008b, Qiu 2013]; DGK1 (Q12382) [Qiu 2016]
Names used in Saccharomyces cerevisiae: CTP-dependent diacylglycerol kinase [Han 2008a, Qiu 2013]; DGK1 [Han 2008a, Han 2008b, Qiu 2016]; Dgk1p [Han 2008a, Han 2008b]; CTP-dependent DAG kinase [Han 2008b]; formerly HSD1 protein [Han 2008b]; DAG kinase [Qiu 2013, Qiu 2016]
Protein in Saccharomyces cerevisiae BY4742: DGK1 (Q12382) (gene DGK1 or YOR311C) [Han 2008a]; DGK1 (Q12382) (gene DGK1) [Han 2008b]
Protein in Saccharomyces cerevisiae BY4741: DGK1 (Q12382) [Qiu 2016]

References:
[Han 2008a] Han, G.S.; OHara, L.; Siniossoglou, S.; Carman, G.M. Characterization of the yeast DGK1-encoded CTP-dependent diacylglycerol kinase (2008), J. Biol. Chem., 283, 20443-20453.
[Han 2008b] Han, G.S.; OHara, L.; Carman, G.M.; Siniossoglou, S. An unconventional diacylglycerol kinase that regulates phospholipid synthesis and nuclear membrane growth (2008), J. Biol. Chem., 283, 20433-20442.
[Qiu 2013] Qiu, Y.; Fakas, S.; Han, G.S.; Barbosa, A.D.; Siniossoglou, S.; Carman, G.M. Transcription factor Reb1p regulates DGK1-encoded diacylglycerol kinase and lipid metabolism in Saccharomyces cerevisiae (2013), J. Biol. Chem., 288, 29124-29133.
[Qiu 2016] Qiu, Y.; Hassaninasab, A.; Han, G.S.; Carman, G.M. Phosphorylation of Dgk1 diacylglycerol kinase by casein kinase II regulates phosphatidic acid production in Saccharomyces cerevisiae (2016), J. Biol. Chem., 291, 26455-26467 .